Relations of Homo sapiens MAPK11 in NCI Pathway Interaction Database, through Pathway Commons
Pathway Commons derived these pairs by rule from the database's reactions. Any PMIDs belong to those reactions, and may not test the pair.

MAPK11 has its phosphorylation controlled by MAP3K12 [PMID 7592586, 8636072, 8798750, 9169478, 9362518, 10066828 and 12 more].